Organism: Mus musculus
Assembly: Heterooctomer

Components:
1. Kcnh2 (Voltage-gated inwardly rectifying potassium channel KCNH2, UniProt O35219), 4 copies
2. Kcne2 (Potassium voltage-gated channel subfamily E member 2, UniProt Q9D808), 4 copies

Ligands: potassium ion (K+) (CHEBI:29103 )
Evidence: biological system reconstruction evidence based on inference from background scientific knowledge used in manual assertion (ECO:0005547)

Complex: Voltage-gated potassium channel complex variant 2
Complex Portal accession: CPX-3197
Also called: hERG complex; Kv11.1 complex; Ether-a-go-go-related gene potassium channel 1 complex

Mediates the repolarizing IKr current in the cardiac action potential, conducting potassium (K+) ions out of the muscle cells of the cardiac myocyte. This current is critical in correctly timing the return to the resting state (repolarization) of the cell membrane during the cardiac action potential. In the nervous system, the complex is mainly involved in regulating spike-frequency adaptation and controlling resting potential, and abnormal expression is associated with the onset of schizophrenia. The complex also participates in cell proliferation and differentiation, regulating apoptosis, and is involved in regulating the secretory activity of pancreatic beta cells and chromaffin cells, as well as in regulating the contractility of smooth-muscle cells in the portal vein, the jejunum, and the epididymal duct, possibly by regulating the excitability of these cells.

Gene Ontology: regulation of heart rate by cardiac conduction (GO:0086091); regulation of cardiac muscle cell action potential (GO:0098901); delayed rectifier potassium channel activity (GO:0005251); inward rectifier potassium channel activity (GO:0005242); voltage-gated potassium channel complex (GO:0008076); potassium ion binding (GO:0030955); cellular potassium ion homeostasis (GO:0030007); regulation of potassium ion transmembrane transport (GO:1901379); regulation of ventricular cardiac muscle cell membrane repolarization (GO:0060307); regulation of membrane repolarization during action potential (GO:0098903); cardiac muscle cell action potential involved in contraction (GO:0086002); regulation of neuronal action potential (GO:0098908)